TMEM14B (Homo sapiens): relations recorded in Comparative Toxicogenomics Database
This database curates links between chemicals and genes. Its gene-to-gene pairs are inferred by rule, often only because both genes are linked to the same chemical, so the cited papers may not show a direct effect.

TMEM14B is affected by CGP 52608 [PMID 28238834]; Lactic Acid [PMID 30851411]; Resveratrol [PMID 23557933]; acrolein [PMID 32699268]; aflatoxin B1 [PMID 30157460]; all-trans-retinoic acid [PMID 21934132]; alpha-pinene [PMID 32699268]; atrazine [PMID 22378314]; bisphenol A [PMID 30903817]; cobalt dichloride [PMID 19320972, 19376846]; cyclosporin A [PMID 25562108]; diuron [PMID 35967413]; doxorubicin [PMID 29803840]; ozone [PMID 32699268]; tunicamycin [PMID 22378314]; valproic acid [PMID 29154799]; volatile organic compound [PMID 32699268].
TMEM14B is in a complex with RORA.